One subsystem of Lesiczka2024 - Genome-scale Metabolic Model Midichloria mitochondrii (BioModels MODEL2404170001), a genome-scale metabolic model of Candidatus Midichloria mitochondrii: 1 reaction and 2 genes.
The model assigns no subsystems; reactions are grouped by the KEGG pathway of their KEGG reaction, so a group may be only a fragment of its pathway.

- 2 Acetyl-CoA ⇌ Acetoacetyl-CoA + CoA in the cytosol. Acetyl-CoA C-acetyltransferase (EC 2.3.1.9), encoded by Ir9_Mm_01352 or Ir9_Mm_01353.

Subsystem: Tryptophan metabolism